Pathway: biotin biosynthesis
Organism: Rhodococcus erythropolis (strain PR4 / NBRC 100887)

Class: Cofactor biosynthesis

Sub-pathway: biotin from 7,8-diaminononanoate
Step 1 of 2: ATP-dependent dethiobiotin synthetase BioD, gene bioD (RER_35030), UniProt C1A0S6, EC 6.3.3.3
  (7R,8S)-7,8-diammoniononanoate + CO2 + ATP = (4R,5S)-dethiobiotin + ADP + phosphate + 3 H(+) [RHEA:15805]
  Cofactors: Mg(2+)
  Location: Cytoplasm
  Evidence for the pathway: by sequence model
